Compound: Cucurbitacin F
KEGG compound C08798

Properties
- Formula: C30H46O7
- Exact mass: 518.3244
- Mol weight: 518.682

Classification
- Lipids > ST  Sterol lipids > ST01 Sterols > ST0101 Cholesterol and derivatives
- Phytochemical compounds > Terpenoids > Triterpenoids (C30) > Cucurbitanes

Cross-references
- CAS: 5939-57-1
- PubChem: 10991
- ChEBI: 3945
- LIPIDMAPS: LMST01010108
- KNApSAcK: C00003687
- 3DMET: B02419
- NIKKAJI: J8.309G
